# Etravirine Action Pathway (SMP0125917, PW127489)

Organism: Homo sapiens
Category: Metabolite Pathway / Drug Action

## Description
Etravirine is a non-nucleoside reverse transcriptase inhibitor used in the treatment of HIV-1 infections in combination with other antiretroviral agents. Etravirine exerts its effects via direct inhibition of the reverse transcriptase enzyme of human immunodeficiency virus type 1 (HIV-1), and consequently blocks DNA-dependent and RNA-dependent polymerase activity. Etravirine does not inhibit human DNA polymerase alpha, beta or gamma. Less viral proteins produced, fewer viruses can form.

## Genes in the diagram
CDR20291_0805

## References
PMID 15934866, PMID 29126136